Receptor: FLT3LG
Organism: Homo sapiens
Protein name: Fms-related tyrosine kinase 3 ligand

Ligands in cell-cell communication lists:
1. FLT3 (Receptor-type tyrosine-protein kinase FLT3): listed by HPMR (via LIANA); most lists have ligand and receptor the other way round